# Slc27a1 (Long-chain fatty acid transport protein 1, Q60714), Mus musculus

Lipid metabolism enzyme curated in SwissLipids (SLP:000000426). Curated reactions: 3.

1. ATP + CoA + (5Z,8Z,11Z,14Z)-eicosatetraenoate => (5Z,8Z,11Z,14Z)-eicosatetraenoyl-CoA + AMP + diphosphate (RHEA:19714)
2. ATP + tetracosanoate + CoA => diphosphate + AMP + tetracosanoyl-CoA (RHEA:33640)
3. Fatty acids <= Fatty acids (RHEA:38881)